Pathway: malonyl-CoA biosynthesis
Organism: Eucalyptus globulus subsp. globulus (Tasmanian blue gum)

Class: Lipid metabolism

Sub-pathway: malonyl-CoA from acetyl-CoA
Step 1 of 1: Acetyl-coenzyme A carboxylase carboxyl transferase subunit beta, chloroplastic, gene accD, UniProt Q49KY9, EC 2.1.3.15
  N(6)-carboxybiotinyl-L-lysyl-[protein] + acetyl-CoA = N(6)-biotinyl-L-lysyl-[protein] + malonyl-CoA [RHEA:54728]
  Cofactors: Zn(2+)
  Location: Plastid, chloroplast stroma
  Evidence for the pathway: by sequence model
